Pathway figure: Synthesis of triacylglycerols in the rough endoplasmic reticulum
Paper: Symposium review: Intravital imaging of the lactating mammary gland in live mice reveals novel aspects of milk-lipid secretion. Ian H. Mather, et al. J Dairy Sci. 2019 Mar;102(3):2760-2782. PMC7094374, F1
Possible Homo sapiens genes, matched automatically to the figure's text: PPAT, TG, REG3A, DGAT1

Caption: Synthesis of triacylglycerols in the rough endoplasmic reticulum. (A) The Kennedy Pathway. Fatty acyl moieties from fatty-acyl-Coenzyme A (R1–3-CO-SCoA) precursors are esterified to the sn-1, sn-2, and sn-3 positions of glycerol-3-phosphate with the removal of the sn-3 phosphate group (PO2−4) The enzymes for each step are indicated as follows: GPAT = glycerol-3-phosphate acyltransferase; AGPAT = acylglycerol-3-phosphate acyltransferase; PAP = lipin phosphatidic acid phosphatase; DGAT = diacylglycerol acyltransferase. (B) Triacylglycerols (TG) form as a lens-like structure between the bilayer halves of the rough endoplasmic reticulum membrane (1), bud out into the cytoplasm (arrow, 2), and are released from the membrane (3).
